6'''-oxoparomomycin (cpd24214) in ModelSEED biochemistry

formula C23H46N4O15, charge 4, mass 614.0; SMILES [NH3+][C@H]1[C@@H](O[C@H]2[C@@H](O)[C@H](O[C@@H]3[C@@H](O)[C@H]([NH3+])C[C@H]([NH3+])[C@H]3O[C@H]3O[C@H](CO)[C@@H](O)[C@H](O)[C@H]3[NH3+])O[C@@H]2CO)O[C@H](C=O)[C@@H](O)[C@@H]1O; InChIKey CRRIWJLXIQKIRW-VZXHOKRSSA-R

MetaCyc CPD-14188

Formed in:
- H2O [inside] + ATP [inside] + 6'''-oxoparomomycin [inside] => ADP [inside] + Phosphate [inside] + H+ [inside] + 6'''-oxoparomomycin [outside] (rxn18816, EC 3.6.3.44)
- O2 + H+ + 6'''-hydroxyparomomycin => H2O2 + 6'''-oxoparomomycin (rxn23471, EC 1.1.3.-)
- 2-Oxoglutarate + Neomycin F <=> L-Glutamate + 6'''-oxoparomomycin (rxn23472, EC 2.6.1.-)